# The Glycoslyphosphatidylinositol (GPI) Membrane Anchoring Protein GWT1 (GWT1) Family (TC 9.B.315)

Transporter Classification Database family. Class 9: Incompletely Characterized Transport Systems; subclass 9.B: Putative transport proteins.

The Glycoslyphosphatidylinositol (GPI) Membrane Anchoring Protein GWT1 (GWT1) Family This family consists of proteins that modify and anchor proteins to the membrane of eukaryotes using a GPI anchor. The proteins variy in size and numbers of TMSs with the longer ones having more TMSs. GPI-anchored proteins (GPI-APs) are anchored at the surfaces of mammalian blood and tissue cells through a carboxy-terminal GPI glycolipid. Eventually, they are released into incubation medium in vitro and blood in vivo, and they are subsequently inserted into neighboring cells, potentially leading to inappropriate surface expression or lysis (Müller et al. 2021). A chip-based sensing system for GPI-AP transfer may be useful for the prediction and stratification of metabolic diseases as well as elucidation of the putative role of intercellular transfer of cell surface proteins, such as GPI-APs, in (patho)physiological mechanisms (Müller et al. 2021).